EC 2.4.2.8: hypoxanthine phosphoribosyltransferase (BRENDA) (part 5 of 13)

Inhibitors (-) (continued):
- IMP (feedback inhibition, competitive versus 5-phospho-alpha-D-ribose 1-diphosphate, binding mode); Caldanaerobacter subterraneus subsp. tengcongensis [Chen 2005]
- IMP (product inhibition); Cricetulus griseus, Tritrichomonas suis [Olsen 1974, Munagala 1998a]
- Inosine (slight inhibition); Cricetulus griseus [Olsen 1974]
- iso-mukaadial acetate; Plasmodium falciparum [Opoku 2019]
- isoniazid (99% inhibition at 0.25 mg/ml); Mycobacterium tuberculosis [Patel 2013]
- ITP (weak); Schizosaccharomyces pombe [Nagy 1977]
- KCl (inactivation); Plasmodium falciparum [Keough 1999]
- KCl (no inhibition); Homo sapiens [Keough 1999]
- Mg2+ (inhibitory effects are noncompetitive against 5-phosphoribose 1-diphosphate); Schizosaccharomyces pombe [Nagy 1977]
- monophosphonate-2-(phosphonoethoxy)ethyl hypoxanthine (PEEHx); Escherichia coli [Eng 2016]
- nucleotides (all free 5'-nucleotides are inhibitory, 6-OH purine nucleotides are most inhibitory, while 6-NH2 purine only at high concentrations); Escherichia coli, Salmonella enterica subsp. enterica serovar Typhimurium [Hochstadt 1978]
- p-chloromercuribenzoate (reversed by dithiothreitol or 2-mercaptoethanol); Escherichia coli [Miller 1972]
- Pb2+ (inhibits the enzyme in erythrocytes about 20% at 0.0005 mM and about 12% at 0.0001 mM, and participates in hemolysis, the intensity of which negatively correlates with the activity of phosphoribosyltransferases, HPRT inhibition as one of the mechanisms of lead toxicity); Homo sapiens [Baranowska-Bosiacka 2009]
- Pb2+ (moderately inhibits both the enzyme in erythrocytes even at very low concentrations, and participates in hemolysis, the intensity of which negatively correlates with the activity of phosphoribosyltransferases, HPRT inhibition as one of the mechanisms of lead toxicity); Rattus norvegicus [Baranowska-Bosiacka 2009]
- Phenylglyoxal (irreversible, complete inactivation, alkylation of Arg155, GMP protects, no alkylation of mutant R155K); Tritrichomonas suis [Munagala 1998b]
- ppGpp (strong); Escherichia coli, Salmonella enterica subsp. enterica serovar Typhimurium [Hochstadt 1978]
- propan-2-yl hydrogen {[2-(2-amino-6-oxo-1,6-dihydro-9H-purin-9-yl)ethoxy]methyl}phosphonate; Homo sapiens, Plasmodium falciparum [Keough 2009]
- purine nucleotides; Streptomyces cyanogenus [Ohe 1980]
- purine nucleotides (and analogues, overview); Escherichia coli [Miller 1972]
- rifampicin (99% inhibition at 0.25 mg/ml); Mycobacterium tuberculosis [Patel 2013]
- Tetranitromethane (complete inactivation at pH 9.0, pH dependent, modifies Tyr96 in the active site); Leishmania donovani [Jardim 1997]
- triethyl-2-phosphonobutyrate; Plasmodium falciparum [Opoku 2019]
- UDP (weak); Schizosaccharomyces pombe [Nagy 1977]
- ursolic acid acetate; Plasmodium falciparum [Opoku 2019]
- xanthine; Plasmodium lophurae, Saccharomyces cerevisiae [Schimandle 1987, Nussbaum 1981]
- xanthine (weak, competitive); Cryptosporidium parvum [Doyle 1998]
- XMP; Schizosaccharomyces pombe [Nagy 1977]
- XMP (product inhibition); Tritrichomonas suis [Munagala 1998a]
- Zn2+ (strong); Escherichia coli, Salmonella enterica subsp. enterica serovar Typhimurium [Hochstadt 1978]

Ki:
- kinetics for product inhibition in forward and reverse reaction, wild-type enzyme; Giardia intestinalis [Page 1999]
- kinetics of product inhibition in forward reaction; Tritrichomonas suis [Munagala 1998a]
- overview, inhibition constants for diverse purine nucleotides and analogues; Escherichia coli [Miller 1972]
- 0.00000065 mM for [(3S)-4-hydroxy-3-[([4-hydroxy-5H-pyrrolo[3,2-d]pyrimidin-7-yl]methyl)amino]butyl]phosphonic acid (at pH 7.6 and 37°C); Plasmodium falciparum [Clinch 2013]
- 0.00000065 mM for [(3S)-4-hydroxy-3-[[(4-oxo-4,5-dihydro-3H-pyrrolo[3,2-d]pyrimidin-7-yl)methyl]amino]butyl]phosphonic acid (pH 7.6, 37°C); Plasmodium falciparum [Hazleton 2012]
- 0.0000012 mM for [(3R)-4-hydroxy-3-[([4-hydroxy-5H-pyrrolo[3,2-d]pyrimidin-7-yl]methyl)amino]butyl]phosphonic acid (at pH 7.6 and 37°C); Plasmodium falciparum [Clinch 2013]
- 0.0000013 mM for [(1S)-1-hydroxy-2-[[(3R,4R)-4-(6-oxo-1,6-dihydro-9H-purin-9-yl)-1-(phosphonoacetyl)pyrrolidin-3-yl]oxy]ethyl]phosphonic acid (pH not specified in the publication, 37°C); Homo sapiens [Keough 2018]
- 0.000002 mM for [(1S)-1-hydroxy-2-[[(3R,4R)-4-(6-oxo-1,6-dihydro-9H-purin-9-yl)-1-(phosphonoacetyl)pyrrolidin-3-yl]oxy]ethyl]phosphonic acid (pH not specified in the publication, 37°C); Plasmodium falciparum [Keough 2018]
- 0.0000024 mM for [(2R)-3-hydroxy-2-[([4-hydroxy-5H-pyrrolo[3,2-d]pyrimidin-7-yl]methyl)amino]propoxy]phosphonic acid (at pH 7.6 and 37°C); Plasmodium falciparum [Clinch 2013]
- 0.000003 mM for [3R,4R]-4-guanin-9-yl-3-((S)-2-hydroxy-2-phosphonoethyl)oxy-1-N-(phosphonopropionyl)pyrrolidine (pH not specified in the publication, 37°C); Homo sapiens [Keough 2018]
- 0.000006 mM for [(1S)-1-hydroxy-2-[[(3R,4R)-4-(6-oxo-1,6-dihydro-9H-purin-9-yl)-1-(phosphonoacetyl)pyrrolidin-3-yl]oxy]ethyl]phosphonic acid (pH not specified in the publication, 37°C); Plasmodium falciparum [Keough 2018]
- 0.000006 mM for [3-(guanine-9-yl)-2-((2-phosphonoethoxy)methyl)propoxy]methylphosphonic acid (pH 7.4, temperature not specified in the publication); Plasmodium falciparum [Spacek 2017]
- 0.000007 mM for [3R,4R]-4-guanin-9-yl-3-((S)-2-hydroxy-2-phosphonoethyl)oxy-1-N-(phosphonopropionyl)pyrrolidine (pH not specified in the publication, 37°C); Plasmodium falciparum [Keough 2018]
- 0.000008 mM for (2-[(3R,4R)-3-(2-amino-6-oxo-1,6-dihydro-9H-purin-9-yl)-4-[(2R)-2-hydroxy-2-phosphonoethoxy]pyrrolidin-1-yl]-2-oxoethyl)phosphonic acid (pH not specified in the publication, 37°C); Homo sapiens [Keough 2018]
- 0.000008 mM for [3R,4R]-4-guanin-9-yl-3-((S)-2-hydroxy-2-phosphonoethyl)oxy-1-N-(phosphonopropionyl)pyrrolidine (pH not specified in the publication, 37°C); Plasmodium falciparum [Keough 2018]
- 0.0000091 mM for [2-hydroxy-3-[([4-hydroxy-5H-pyrrolo[3,2-d]pyrimidin-7-yl]methyl)amino]propyl] phosphonic acid (at pH 7.6 and 37°C); Plasmodium falciparum [Clinch 2013]
- 0.00001 mM for (2-[(3R,4R)-3-(2-amino-6-oxo-1,6-dihydro-9H-purin-9-yl)-4-[(2R)-2-hydroxy-2-phosphonoethoxy]pyrrolidin-1-yl]-2-oxoethyl)phosphonic acid (pH not specified in the publication, 37°C); Plasmodium falciparum [Keough 2018]
- 0.00001 mM for (3-[[(4-oxo-4,5-dihydro-3H-pyrrolo[3,2-d]pyrimidin-7-yl)methyl]amino]propyl)phosphonic acid (pH 7.6, 37°C); Plasmodium falciparum [Hazleton 2012]
- 0.0000106 mM for [[([4-hydroxy-5H-pyrrolo[3,2-d]pyrimidin-7-yl]methyl)amino]propyl]phosphonic acid (at pH 7.6 and 37°C); Plasmodium falciparum [Clinch 2013]
- 0.000014 mM for (2-[[(3R,4R)-4-(6-oxo-1,6-dihydro-9H-purin-9-yl)-1-(phosphonoacetyl)pyrrolidin-3-yl]oxy]ethyl)phosphonic acid (pH not specified in the publication, 37°C); Plasmodium falciparum [Keough 2018]
- 0.0000143 mM for [(2R)-2-[([2-amino-4-hydroxy-5H-pyrrolo[3,2-d]pyrimidin-7-yl]methyl)amino]-3-hydroxypropoxy]phosphonic acid (at pH 7.6 and 37°C); Plasmodium falciparum [Clinch 2013]
- 0.000019 mM for [(+/-)-2(R/S)-3-hydroxy-2-[([4-hydroxy-5H-pyrrolo[3,2-d]pyrimidin-7-yl]methyl)amino]propoxy]phosphonic acid (at pH 7.6 and 37°C); Plasmodium falciparum [Clinch 2013]
- 0.00002 mM for [3R,4R]-4-guanin-9-yl-3-((S)-2-hydroxy-2-phosphonoethyl)oxy-1-N-(phosphonopropionyl)pyrrolidine (pH not specified in the publication, 37°C); Homo sapiens [Keough 2018]
- 0.0000234 mM for [(3R)-4-hydroxy-3-[([4-hydroxy-5H-pyrrolo[3,2-d]pyrimidin-7-yl]methyl)amino]butyl]phosphonic acid (at pH 7.6 and 37°C); Plasmodium falciparum [Clinch 2013]
- 0.0000276 mM for 3-((7-hydroxy-1H-pyrazolo[4,3-d]pyrimidin-3-yl)methylamino)propylphosphonate (at pH 7.6 and 37°C); Plasmodium falciparum [Clinch 2013]
- 0.00006 mM for (2-[(3R,4R)-3-(2-amino-6-oxo-1,6-dihydro-9H-purin-9-yl)-4-[(2R)-2-hydroxy-2-phosphonoethoxy]pyrrolidin-1-yl]-2-oxoethyl)phosphonic acid (pH not specified in the publication, 37°C); Plasmodium falciparum [Keough 2018]
- 0.00007 mM for [3-(guanine-9-yl)-2-((2-phosphonoethoxy)methyl)propoxy]methylphosphonic acid (pH 7.4, temperature not specified in the publication); Homo sapiens [Spacek 2017]
- 0.00008 mM for (2-[[(3R,4R)-4-(6-oxo-1,6-dihydro-9H-purin-9-yl)-1-(phosphonoacetyl)pyrrolidin-3-yl]oxy]ethyl)phosphonic acid (pH not specified in the publication, 37°C); Plasmodium falciparum [Keough 2018]
- 0.000087 mM for [(3S)-1,1-difluoro-4-hydroxy-3-[([4-hydroxy-5H-pyrrolo[3,2-d]pyrimidin-7-yl]methyl)amino]butyl]phosphonic acid (at pH 7.6 and 37°C); Plasmodium falciparum [Clinch 2013]
- 0.0001 mM for 9-[2-(2-phosphonoethoxy)ethyl]guanine (pH 7.4, 25°C); Plasmodium falciparum [Keough 2009]
- 0.0001 mM for [(3S)-3-[([2-amino-4-hydroxy-5H-pyrrolo[3,2-d]pyrimidin-7-yl]methyl)amino]-1,1-difluoro-4-hydroxybutyl]phosphonic acid (at pH 7.6 and 37°C); Plasmodium falciparum [Clinch 2013]
- 0.0003 mM for 9-[2-(2-phosphonoethoxy)ethyl]hypoxanthine (pH 7.4, 25°C); Plasmodium falciparum [Keough 2009]
- 0.00038 mM for [(3S)-4-hydroxy-3-[([4-hydroxy-5H-pyrrolo[3,2-d]pyrimidin-7-yl]methyl)amino]butyl]phosphonic acid (at pH 7.6 and 37°C); Homo sapiens [Clinch 2013]
- 0.0004 mM for (S)-3-(guanin-9-yl)-pyrrolidin-N-ylacetylphosphonic acid (pH not specified in the publication, 37°C); Plasmodium falciparum [Keough 2018]
- 0.00049 mM for (3-hydroxy-2-[[([4-hydroxy-5H-pyrrolo[3,2-d]pyrimidin-7-yl]methyl)amino]methyl]propyl)phosphonic acid (at pH 7.6 and 37°C); Plasmodium falciparum [Clinch 2013]
- 0.00049 mM for [[([4-hydroxy-5H-pyrrolo[3,2-d]pyrimidin-7-yl]methyl)amino]butyl]phosphonic acid (at pH 7.6 and 37°C); Plasmodium falciparum [Clinch 2013]
- 0.0006 mM for (R,S)-9-[3-hydroxy-2-(phosphonomethoxy)propyl]guanine (pH 7.4, 25°C); Plasmodium falciparum [Keough 2009]
- 0.00062 mM for [2-[(2-[4-hydroxy-5H-pyrrolo[3,2-d]pyrimidin-7-yl]ethyl)amino]ethyl]phosphonic acid (at pH 7.6 and 37°C); Plasmodium falciparum [Clinch 2013]
- 0.00065 mM for [(2S)-2-[([2-amino-4-hydroxy-5H-pyrrolo[3,2-d]pyrimidin-7-yl]methyl)amino]-3-hydroxypropoxy]phosphonic acid (at pH 7.6 and 37°C); Plasmodium falciparum [Clinch 2013]
- 0.00075 mM for 9-[(N-phosphonoethyl-N-phosphonoethoxyethyl)-2-aminoethyl]-hypoxanthine (0.1 M Tris-HCl, 12 mM MgCl2, pH 7.4, 25°C); Escherichia coli [Eng 2016]
- 0.0008 mM for 6-thioguanine; Saccharomyces cerevisiae [Nussbaum 1981]
- 0.0008 mM for [[2-[(6-oxo-1,6-dihydro-9H-purin-9-yl)methyl]propane-1,3-diyl]bis(oxymethylene)]bis(phosphonic acid) (0.1 M Tris-HCl, 12 mM MgCl2, pH 7.4, 25°C); Escherichia coli [Eng 2016]
- 0.00098 mM for [(2S,3R)-2,4-dihydroxy-3-[([4-hydroxy-5H-pyrrolo[3,2-d]pyrimidin-7-yl]methyl)amino]butoxy]phosphonic acid (at pH 7.6 and 37°C); Plasmodium falciparum [Clinch 2013]
- 0.001 mM for 9-[2-(2-phosphonoethoxy)ethyl]guanine (pH 7.4, 25°C); Homo sapiens [Keough 2009]
- 0.001 mM for cyclic (R)-9-[3-hydroxy-2-(phosphonomethoxy)propyl]guanine (pH 7.4, 25°C); Plasmodium falciparum [Keough 2009]
- 0.0012 mM for 9-[2-(phosphonomethoxy)ethy]-8-hydroxyguanine (pH 7.4, 25°C); Plasmodium falciparum [Keough 2009]
- 0.0014 mM for (2-[[2-(2-amino-6-oxo-1,6-dihydro-9H-purin-9-yl)ethyl][2-(2-phosphonoethoxy)ethyl]amino]ethyl)phosphonic acid (0.1 M Tris-HCl, 12 mM MgCl2, pH 7.4, 25°C); Escherichia coli [Eng 2016]
- 0.0014 mM for cyclic (R)-9-[3-hydroxy-2-(phosphonomethoxy)propyl]guanine (pH 8.5, 25°C); Plasmodium falciparum [Keough 2009]
- 0.0016 mM for 9-[2-(phosphonomethoxy)ethyl]guanine (pH 7.4, 25°C); Plasmodium falciparum [Keough 2009]
- 0.00167 mM for 9-[(N-phosphonoethyl-N-phosphonomethoxyethyl)-2-aminoethyl]hypoxanthine (0.1 M Tris-HCl, 12 mM MgCl2, pH 7.4, 25°C); Escherichia coli [Eng 2016]
- 0.0019 mM for [[([4-hydroxy-5H-pyrrolo[3,2-d]pyrimidin-7-yl]methyl)amino]ethyl]phosphonic acid (at pH 7.6 and 37°C); Plasmodium falciparum [Clinch 2013]
- 0.0026 mM for (S)-3-(guanin-9-yl)-pyrrolidin-N-ylacetylphosphonic acid (pH not specified in the publication, 37°C); Plasmodium falciparum [Keough 2018]
- 0.0028 mM for [[[(4-oxo-4,5-dihydro-3H-pyrrolo[3,2-d]pyrimidin-7-yl)methyl]azanediyl]di(propane-3,1-diyl)]bis(phosphonic acid) (0.1 M Tris-HCl, 12 mM MgCl2, pH 7.4, 25°C); Escherichia coli [Eng 2016]
- 0.003 mM for 9-[2-(phosphonomethoxy)ethyl]-8-azaguanine (pH 7.4, 25°C); Plasmodium falciparum [Keough 2009]
- 0.0036 mM for 9-[2-(2-phosphonoethoxy)ethyl]hypoxanthine (pH 7.4, 25°C); Homo sapiens [Keough 2009]
- 0.0036 mM for 9-[2-(phosphonomethoxy)-3-fluoro-propyl]guanine (pH 8.5, 25°C); Plasmodium falciparum [Keough 2009]
- 0.0036 mM for hypoxanthine ribose 5'-phosphate (pH 7.4, 25°C); Plasmodium falciparum [Keough 2009]
- 0.004 mM for guanine; Saccharomyces cerevisiae [Nussbaum 1981]
- 0.0043 mM for 9-[2-(phosphonomethoxy)ethyl]-7-deaza-8-azahypoxanthine (pH 7.4, 25°C); Homo sapiens [Keough 2009]
- 0.0049 mM for [[([4-hydroxy-5H-pyrrolo[3,2-d]pyrimidin-7-yl]methyl)amino]propyl]phosphonic acid (at pH 7.6 and 37°C); Homo sapiens [Clinch 2013]
- 0.0054 mM for hypoxanthine ribose 5'-phosphate (pH 7.4, 25°C); Homo sapiens [Keough 2009]
- 0.0058 mM for guanine ribose 5'-phosphate (pH 7.4, 25°C); Homo sapiens [Keough 2009]
- 0.0059 mM for (R,S)-9-[3-hydroxy-2-(phosphonomethoxy)propyl]guanine (pH 7.4, 25°C); Homo sapiens [Keough 2009]
- 0.0072 mM for 9-[2-(phosphonomethoxy)ethyl]-7-deaza-8-azahypoxanthine (pH 7.4, 25°C); Plasmodium falciparum [Keough 2009]
- 0.008 mM for cyclic (S)-9-[3-hydroxy-2-(phosphonomethoxy)propyl]guanine (pH 7.4, 25°C); Plasmodium falciparum [Keough 2009]
- 0.0086 mM for [[([4-hydroxy-5H-pyrrolo[3,2-d]pyrimidin-7-yl]methyl)amino]pentyl]phosphonic acid (at pH 7.6 and 37°C); Plasmodium falciparum [Clinch 2013]
- 0.0094 mM for [(+/-)-2(R/S)-[([2-chloro-4-hydroxy-5H-pyrrolo[3,2-d]pyrimidin-7-yl]methyl)amino]-3-hydroxypropoxy]phosphonic acid (at pH 7.6 and 37°C); Plasmodium falciparum [Clinch 2013]
- 0.01 mM for (3-hydroxy-2-[[([4-hydroxy-5H-pyrrolo[3,2-d]pyrimidin-7-yl]methyl)amino]methyl]propyl)phosphonic acid (at pH 7.6 and 37°C); Homo sapiens [Clinch 2013]
- 0.01 mM for 3-((7-hydroxy-1H-pyrazolo[4,3-d]pyrimidin-3-yl)methylamino)propylphosphonate (at pH 7.6 and 37°C); Homo sapiens [Clinch 2013]
- 0.01 mM for 9-[2-(phosphonomethoxy)ethyl]-8-bromoguanine (pH 7.4, 25°C); Plasmodium falciparum [Keough 2009]
- 0.01 mM for [(+/-)-2(R/S)-3-hydroxy-2-[([4-hydroxy-5H-pyrrolo[3,2-d]pyrimidin-7-yl]methyl)amino]propoxy]phosphonic acid (at pH 7.6 and 37°C); Homo sapiens [Clinch 2013]
- 0.01 mM for [(+/-)-2(R/S)-[([2-chloro-4-hydroxy-5H-pyrrolo[3,2-d]pyrimidin-7-yl]methyl)amino]-3-hydroxypropoxy]phosphonic acid (at pH 7.6 and 37°C); Homo sapiens [Clinch 2013]
- 0.01 mM for [(2R)-2-[([2-amino-4-hydroxy-5H-pyrrolo[3,2-d]pyrimidin-7-yl]methyl)amino]-3-hydroxypropoxy]phosphonic acid (at pH 7.6 and 37°C); Homo sapiens [Clinch 2013]
- 0.01 mM for [(2R)-3-hydroxy-2-[([4-hydroxy-5H-pyrrolo[3,2-d]pyrimidin-7-yl]methyl)amino]propoxy]phosphonic acid (at pH 7.6 and 37°C); Homo sapiens [Clinch 2013]
- 0.01 mM for [(2S)-2-[([2-amino-4-hydroxy-5H-pyrrolo[3,2-d]pyrimidin-7-yl]methyl)amino]-3-hydroxypropoxy]phosphonic acid (at pH 7.6 and 37°C); Homo sapiens [Clinch 2013]
- 0.01 mM for [(2S,3R)-2,4-dihydroxy-3-[([4-hydroxy-5H-pyrrolo[3,2-d]pyrimidin-7-yl]methyl)amino]butoxy]phosphonic acid (at pH 7.6 and 37°C); Homo sapiens [Clinch 2013]
- 0.01 mM for [(3S)-1,1-difluoro-4-hydroxy-3-[([4-hydroxy-5H-pyrrolo[3,2-d]pyrimidin-7-yl]methyl)amino]butyl]phosphonic acid (at pH 7.6 and 37°C); Homo sapiens [Clinch 2013]
- 0.01 mM for [(3S)-3-[([2-amino-4-hydroxy-5H-pyrrolo[3,2-d]pyrimidin-7-yl]methyl)amino]-1,1-difluoro-4-hydroxybutyl]phosphonic acid (at pH 7.6 and 37°C); Homo sapiens [Clinch 2013]
- 0.01 mM for [2-[(2-[4-hydroxy-5H-pyrrolo[3,2-d]pyrimidin-7-yl]ethyl)amino]ethyl]phosphonic acid (at pH 7.6 and 37°C); Homo sapiens [Clinch 2013]
- 0.01 mM for [2-[([4-hydroxy-5H-pyrrolo[3,2-d]pyrimidin-7-yl]methyl)amino]ethoxy]phosphonic acid (at pH 7.6 and 37°C); Homo sapiens [Clinch 2013]
- 0.01 mM for [2-hydroxy-3-[([4-hydroxy-5H-pyrrolo[3,2-d]pyrimidin-7-yl]methyl)amino]propyl] phosphonic acid (at pH 7.6 and 37°C); Homo sapiens [Clinch 2013]
- 0.01 mM for [3-hydroxy-2-[([4-hydroxy-5H-pyrrolo[3,2-d]pyrimidin-7-yl]methyl)amino]-2-(hydroxymethyl)propoxy]phosphonic acid (at pH 7.6 and 37°C); Homo sapiens [Clinch 2013]
- 0.01 mM for [[([4-hydroxy-5H-pyrrolo[3,2-d]pyrimidin-7-yl]methyl)amino]butyl]phosphonic acid (at pH 7.6 and 37°C); Homo sapiens [Clinch 2013]
- 0.01 mM for [[([4-hydroxy-5H-pyrrolo[3,2-d]pyrimidin-7-yl]methyl)amino]ethyl]phosphonic acid (at pH 7.6 and 37°C); Homo sapiens [Clinch 2013]
- 0.01 mM for [[([4-hydroxy-5H-pyrrolo[3,2-d]pyrimidin-7-yl]methyl)amino]methyl]phosphonic acid (at pH 7.6 and 37°C); Homo sapiens [Clinch 2013]
- 0.01 mM for [[([4-hydroxy-5H-pyrrolo[3,2-d]pyrimidin-7-yl]methyl)amino]pentyl]phosphonic acid (at pH 7.6 and 37°C); Homo sapiens [Clinch 2013]
- 0.01 mM for guanine; Artemia sp. [Montero 1991]
- 0.01 mM for guanine ribose 5'-phosphate (pH 7.4, 25°C); Plasmodium falciparum [Keough 2009]
- 0.011 mM for (S)-9-[2-(phosphonomethoxy)propyl]-8-bromoguanine (pH 7.4, 25°C); Plasmodium falciparum [Keough 2009]
- 0.01132 mM for [3-[(2-[4-hydroxy-5H-pyrrolo[3,2-d]pyrimidin-7-yl]ethyl)amino]propyl]phosphonic acid (at pH 7.6 and 37°C); Homo sapiens [Clinch 2013]
- 0.0123 mM for cyclic (R)-9-[3-hydroxy-2-(phosphonomethoxy)propyl]guanine (pH 8.5, 25°C); Homo sapiens [Keough 2009]
- 0.0134 mM for 9-[(N-phosphonoethyl-N-phosphonobutyl)-2-aminoethyl]hypoxanthine (0.1 M Tris-HCl, 12 mM MgCl2, pH 7.4, 25°C); Escherichia coli [Eng 2016]
- 0.0144 mM for [2-[([4-hydroxy-5H-pyrrolo[3,2-d]pyrimidin-7-yl]methyl)amino]ethoxy]phosphonic acid (at pH 7.6 and 37°C); Plasmodium falciparum [Clinch 2013]
- 0.015 mM for (S)-9-[2-(phosphonomethoxy)propyl]-8-azaguanine (pH 7.4, 25°C); Homo sapiens [Keough 2009]
- 0.0153 mM for [3-hydroxy-2-[([4-hydroxy-5H-pyrrolo[3,2-d]pyrimidin-7-yl]methyl)amino]-2-(hydroxymethyl)propoxy]phosphonic acid (at pH 7.6 and 37°C); Plasmodium falciparum [Clinch 2013]
- 0.016 mM for [(3R)-4-hydroxy-3-[([4-hydroxy-5H-pyrrolo[3,2-d]pyrimidin-7-yl]methyl)amino]butyl]phosphonic acid (at pH 7.6 and 37°C); Homo sapiens [Clinch 2013]
- 0.017 mM for monophosphonate-2-(phosphonoethoxy)ethyl hypoxanthine (pH and temperature not specified in the publication); Escherichia coli [Eng 2016]
- 0.018 mM for guanine; Saccharomyces cerevisiae [Schmidt 1979]
- 0.0189 mM for 9-[2-(phosphonomethoxy)ethyl]guanine (pH 8.5, 25°C); Plasmodium falciparum [Keough 2009]
- 0.019 mM for cyclic (R)-9-[3-hydroxy-2-(phosphonomethoxy)propyl]guanine (pH 7.4, 25°C); Homo sapiens [Keough 2009]
- 0.02 mM for (R)-9-[2-(phosphonomethoxy)propyl]-8-bromoguanine (pH 7.4, 25°C); Plasmodium falciparum [Keough 2009]
- 0.02 mM for [3-[(2-[4-hydroxy-5H-pyrrolo[3,2-d]pyrimidin-7-yl]ethyl)amino]propyl]phosphonic acid (at pH 7.6 and 37°C); Plasmodium falciparum [Clinch 2013]
- 0.02 mM for [[([4-hydroxy-5H-pyrrolo[3,2-d]pyrimidin-7-yl]methyl)amino]methyl]phosphonic acid (at pH 7.6 and 37°C); Plasmodium falciparum [Clinch 2013]
- 0.02 mM for GMP (pH 7.5, 37°C, product inhibition versus 5-phospho-alpha-D-ribose 1-diphosphate, substrate guanine, recombinant enzyme); Trypanosoma cruzi [Wenck 2004]
- 0.0218 mM for 9-[(N-phosphonoethyl-N-phosphonomethyl)-2-aminoethyl]-hypoxanthine (0.1 M Tris-HCl, 12 mM MgCl2, pH 7.4, 25°C); Escherichia coli [Eng 2016]
- 0.0227 mM for 9-[2-(phosphonomethoxy)-3-fluoro-propyl]guanine (pH 8.5, 25°C); Homo sapiens [Keough 2009]
- 0.023 mM for hypoxanthine; Saccharomyces cerevisiae [Schmidt 1979]
- 0.0254 mM for ADP (mutant K134S, competitive versus 5-phospho-alpha-D-ribose 1-diphosphate); Tritrichomonas suis [Munagala 1998b]
- 0.0284 mM for (S)-9-[3-hydroxy-2-(phosphonomethoxy)propyl]guanine (pH 8.5, 25°C); Plasmodium falciparum [Keough 2009]
- 0.029 mM for 9-[2-(phosphonomethoxy)ethyl]guanine (pH 7.4, 25°C); Homo sapiens [Keough 2009]
- 0.0305 mM for GMP (recombinant wild-type enzyme, pH 7.4, 25°C); Trypanosoma brucei brucei [Teran 2016]
- 0.037 mM for (2-[(2,3-dihydroxypropyl)[2-(6-oxo-1,6-dihydro-9H-purin-9-yl)ethyl]amino]ethyl)phosphonic acid (0.1 M Tris-HCl, 12 mM MgCl2, pH 7.4, 25°C); Escherichia coli [Eng 2016]
- 0.037 mM for 5-phospho-alpha-D-ribose 1-diphosphate (pH 7.5, 37°C, product inhibition versus IMP, substrate hypoxanthine, recombinant enzyme); Trypanosoma cruzi [Wenck 2004]
- 0.037 mM for IMP (pH 7.5, 37°C, product inhibition versus 5-phospho-alpha-D-ribose 1-diphosphate, substrate hypoxanthine, recombinant enzyme); Trypanosoma cruzi [Wenck 2004]
- 0.0377 mM for cyclic (S)-9-[3-hydroxy-2-(phosphonomethoxy)propyl]guanine (pH 8.5, 25°C); Plasmodium falciparum [Keough 2009]
- 0.041 mM for (R)-9-[2-(phosphonomethoxy)propyl]-8-bromoguanine (pH 7.4, 25°C); Homo sapiens [Keough 2009]
- 0.042 mM for [(3R)-4-hydroxy-3-[([4-hydroxy-5H-pyrrolo[3,2-d]pyrimidin-7-yl]methyl)amino]butyl]phosphonic acid (at pH 7.6 and 37°C); Homo sapiens [Clinch 2013]
- 0.045 mM for (S)-9-[2-(phosphonomethoxy)propyl]-8-azaguanine (above, pH 7.4, 25°C); Plasmodium falciparum [Keough 2009]
- 0.045 mM for IMP (pH 7.4, 12 mM MgCl2, versus 5-phospho-alpha-D-ribose 1-diphosphate); Caldanaerobacter subterraneus subsp. tengcongensis [Chen 2005]
- 0.0559 mM for 9-[2-(phosphonomethoxy)ethyl]guanine (pH 8.5, 25°C); Homo sapiens [Keough 2009]
- 0.0648 mM for (S)-9-[2-(phosphonomethoxy)propyl]hypoxanthine (pH 8.5, 25°C); Plasmodium falciparum [Keough 2009]
- 0.068 mM for 9-[2-(phosphonomethoxy)ethy]-8-hydroxyguanine (pH 7.4, 25°C); Homo sapiens [Keough 2009]
- 0.073 mM for (S)-3-(guanin-9-yl)-pyrrolidin-N-ylacetylphosphonic acid (pH not specified in the publication, 37°C); Homo sapiens [Keough 2018]
- 0.0773 mM for IMP (recombinant wild-type enzyme, pH 7.4, 25°C); Trypanosoma brucei brucei [Teran 2016]
- 0.08 mM for hypoxanthine; Artemia sp. [Montero 1991]
- 0.09 mM for cyclic (S)-9-[3-hydroxy-2-(phosphonomethoxy)propyl]guanine (pH 7.4, 25°C); Homo sapiens [Keough 2009]
- 0.093 mM for diphosphate (pH 7.5, 37°C, product inhibition versus 5-phospho-alpha-D-ribose 1-diphosphate, substrate guanine, recombinant enzyme); Trypanosoma cruzi [Wenck 2004]
- 0.1 mM for 9-[2-(phosphonomethoxy)ethyl]-6-thioguanine (above, pH 7.4, 25°C); Plasmodium falciparum [Keough 2009]
- 0.1 mM for GMP (pH 7.5, 37°C, product inhibition versus guanine, substrate guanine, recombinant enzyme); Trypanosoma cruzi [Wenck 2004]
- 0.1151 mM for cyclic (S)-9-[3-hydroxy-2-(phosphonomethoxy)propyl]guanine (pH 8.5, 25°C); Homo sapiens [Keough 2009]
- 0.122 mM for diphosphate (pH 7.5, 37°C, product inhibition versus 5-phospho-alpha-D-ribose 1-diphosphate, substrate hypoxanthine, recombinant enzyme); Trypanosoma cruzi [Wenck 2004]
- 0.122 mM for diphosphate (pH 7.5, 37°C, product inhibition versus hypoxanthine, substrate hypoxanthine, recombinant enzyme); Trypanosoma cruzi [Wenck 2004]
- 0.138 mM for 5-phospho-alpha-D-ribose 1-diphosphate (pH 7.5, 37°C, product inhibition versus diphosphate, substrate hypoxanthine, recombinant enzyme); Trypanosoma cruzi [Wenck 2004]
- 0.138 mM for IMP (pH 7.5, 37°C, product inhibition versus hypoxanthine, substrate hypoxanthine, recombinant enzyme); Trypanosoma cruzi [Wenck 2004]
- 0.14 mM for adenine; Saccharomyces cerevisiae [Nussbaum 1981]
- 0.14 mM for propan-2-yl hydrogen {[2-(2-amino-6-oxo-1,6-dihydro-9H-purin-9-yl)ethoxy]methyl}phosphonate (pH 7.4, 25°C); Homo sapiens [Keough 2009]
- 0.14 mM for xanthine; Saccharomyces cerevisiae [Nussbaum 1981]
- 0.175 mM for 9-[2-(phosphonomethoxy)ethyl]-8-azaguanine (pH 7.4, 25°C); Homo sapiens [Keough 2009]
- 0.1768 mM for (S)-9-[3-hydroxy-2-(phosphonomethoxy)propyl]guanine (pH 8.5, 25°C); Homo sapiens [Keough 2009]
- 0.1823 mM for (S)-9-[2-(phosphonomethoxy)propyl]hypoxanthine (pH 8.5, 25°C); Homo sapiens [Keough 2009]
- 0.2 mM for propan-2-yl hydrogen {[2-(2-amino-6-oxo-1,6-dihydro-9H-purin-9-yl)ethoxy]methyl}phosphonate (above, pH 7.4, 25°C); Plasmodium falciparum [Keough 2009]
- 0.247 mM for IMP (pH 7.4, 25°C); Escherichia coli [Eng 2016]
- 0.298 mM for 5-phospho-alpha-D-ribose 1-diphosphate (pH 7.5, 37°C, product inhibition versus diphosphate, substrate guanine, recombinant enzyme); Trypanosoma cruzi [Wenck 2004]
- 0.3 mM for (S)-9-[2-(phosphonomethoxy)propyl]-8-bromoguanine (above, pH 7.4, 25°C); Homo sapiens [Keough 2009]
- 0.302 mM for diphosphate (pH 7.5, 37°C, product inhibition versus guanine, substrate guanine, recombinant enzyme); Trypanosoma cruzi [Wenck 2004]
- 0.4 mM for 9-[2-(phosphonomethoxy)ethyl]-8-bromoguanine (above, pH 7.4, 25°C); Homo sapiens [Keough 2009]
- 0.423 mM for 5-phospho-alpha-D-ribose 1-diphosphate (pH 7.5, 37°C, product inhibition versus GMP, substrate guanine, recombinant enzyme); Trypanosoma cruzi [Wenck 2004]
- 0.4373 mM for (R)-9-[2-(phosphonomethoxy)propyl]hypoxanthine (pH 8.5, 25°C); Plasmodium falciparum [Keough 2009]
- 0.5 mM for 6-methylheptyl hydrogen {[2-(2-amino-6-oxo-1,6-dihydro-9H-purin-9-yl)ethoxy]methyl}phosphonate (above, pH 7.4, 25°C); Plasmodium falciparum [Keough 2009]
- 0.526 mM for GMP (pH 7.4, 25°C); Escherichia coli [Eng 2016]
- 1 mM for 6-methylheptyl hydrogen {[2-(2-amino-6-oxo-1,6-dihydro-9H-purin-9-yl)ethoxy]methyl}phosphonate (above, pH 7.4, 25°C); Homo sapiens [Keough 2009]
- 1 mM for 9-[2-(phosphonomethoxy)ethyl]-6-thioguanine (above, pH 7.4, 25°C); Homo sapiens [Keough 2009]

KM:
- Km values of mutant enzymes for hypoxanthine, guanine, diphosphate, 5-phosphoribosyl 1-diphosphate, inosine monophosphate; Leishmania donovani [Jardim 1997]
- Km-values of mutant enzymes; Giardia intestinalis [Page 1999]
- Km-values, loop II-deletion mutant; Trypanosoma cruzi [Lee 2001]
- Michaelis-Menten kinetics; Zobellia galactanivorans, Schistosoma mansoni [Acosta 2020, Romanello 2019]
- kinetic analysis in the forward and reverse reaction of the wild-type enzyme and diverse mutant enzymes, overview; Trypanosoma cruzi [Medrano 2003]
- kinetic analysis of the branched bi-enzyme system, detailed overview; Homo sapiens [Kalra 2007]
- kinetics; Cricetulus griseus, Leishmania donovani, Homo sapiens, Tritrichomonas suis [Olsen 1974, Jardim 1997, Xu 1997, Munagala 1998a]
- no significant change in KM with temperature (40-70°C) for all substrates tested; Pyrococcus horikoshii [de Souza Dantas 2008]
- steady-state kinetics; Homo sapiens [Canyuk 2008]
- steady-state kinetics and dissociation constants; Trypanosoma cruzi [Wenck 2004]
- steady-state kinetics, recombinant enzyme, overview; Mycobacterium tuberculosis [Biazus 2009]
- wild-type and mutant T47K; Tritrichomonas suis [Munagala 1998a]
- wild-type and mutants: Km values for substrates hypoxanthine, guanine, xanthine, IMP, GMP, XMP; Tritrichomonas suis [Munagala 1998b]
- 0.00052 mM for hypoxanthine; Cricetulus griseus [Olsen 1978, Olsen 1974]
- 0.0009 mM for hypoxanthine (recombinant enzyme, with other purine); Plasmodium falciparum [Keough 1999]
- 0.001 mM for 5-phospho-alpha-D-ribose 1-diphosphate (pH 7.4, 22°C, recombinant mutant F36L, with xanthine); Homo sapiens [Raman 2004]
- 0.001 mM for guanine (below); Artemia sp. [Montero 1991]
- 0.001 mM for guanine (pH 7.4, 22°C, recombinant wild-type enzyme); Plasmodium falciparum [Raman 2004]
- 0.001 mM for hypoxanthine (below); Artemia sp. [Montero 1991]
- 0.001 mM for hypoxanthine (pH 7.4, 22°C, recombinant wild-type enzyme and mutant L44F); Plasmodium falciparum [Raman 2004]
- 0.001 mM for hypoxanthine (wild-type enzyme); Homo sapiens [Sujay Subbayya 2000]
- 0.001 mM for hypoxanthine (with 6-mercaptopurine); Bos taurus [Flaks 1963]
- 0.0011 mM for guanine; Cricetulus griseus, Homo sapiens [Olsen 1978, Olsen 1974]
- 0.0011 mM for guanine (pH 7.4, 28°C, recombinant chimeric mutant enzyme); Homo sapiens, Plasmodium falciparum [Gayathri 2008]
- 0.0011 mM for guanine (recombinant chimeric mutant DS1); Homo sapiens, Plasmodium falciparum [Sujay Subbayya 2000]
- 0.0014 mM for guanine (recombinant enzyme, with other purine); Plasmodium falciparum [Keough 1999]
- 0.0014 mM for hypoxanthine (pH 7.4, 22°C, recombinant wild-type enzyme); Homo sapiens [Raman 2004]

References:
[Nagy 1977] Nagy, M.; Ribet, A.M. Purification and comparative study of adenine and guanine phosphoribosyltransferases from Schizosaccharomyces pombe (1977), Eur. J. Biochem., 77, 77-85.
[Montero 1991] Montero, C.; Llorente, P. Artemia purine phosphoribosyltransferases. Purification and characterization (1991), Biochem. J., 275, 327-334.
[Flaks 1963] Flaks, J.G. Nucleotide synthesis from 5-phosphoribosylpyrophosphate (1963), Methods Enzymol., 6, 136-158.
[Schimandle 1987] Schimandle, C.M.; Mole, L.A.; Sherman, I.W. Purification of hypoxanthine-guanine phosphoribosyltransferase of Plasmodium lophurae (1987), Mol. Biochem. Parasitol., 23, 39-45.
[Olsen 1978] Olsen, A.S.; Milman, G. Hypoxanthine phosphoribosyltransferase from Chinese hamster brain and human erythrocytes (1978), Methods Enzymol., 51, 543-549.
[Hochstadt 1978] Hochstadt, J. Hypoxanthine phosphoribosyltransferase and guanine phosphoribosyltransferase from enteric bacteria (1978), Methods Enzymol., 51, 549-558.
[Ohe 1980] Ohe, T.; Watanabe, Y. Purification and properties of hypoxanthine phosphoribosyltransferase from Streptomyces cyanogenus (1980), Agric. Biol. Chem., 44, 1999-2006.
[Schmidt 1979] Schmidt, R.; Wiegand, H.; Reichert, U. Purification and characterization of the hypoxanthine-guanine phosphoribosyltransferase from Saccharomyces cerevisiae (1979), Eur. J. Biochem., 93, 355-361.
[Olsen 1974] Olsen, A.S.; Milman, G. Chinese hamster hypoxanthine-guanine phosphoribosyltransferase. Purification, structural, and catalytic properties (1974), J. Biol. Chem., 249, 4030-4037.
[Miller 1972] Miller, R.L.; Ramsey, G.A.; Krenitsky, T.A.; Elion, G.B. Guanine phosphoribosyltransferase from Escherichia coli, specificity and properties (1972), Biochemistry, 11, 4723-4731.
[Nussbaum 1981] Nussbaum, R.L.; Caskey, C.T. Purification and characterization of hypoxanthine-guanine phosphoribosyltransferase from Saccharomyces cerevisiae (1981), Biochemistry, 20, 4584-4590.
[Jardim 1997] Jardim, A.; Ullman, B. The conserved serine-tyrosine dipeptide in Leishmania donovani hypoxanthine-guanine phosphoribosyltransferase is essential for catalytic activity (1997), J. Biol. Chem., 272, 8967-8973.
[Xu 1997] Xu, Y.; Eads, J.; Sacchettini, J.C.; Grubmeyer, C. Kinetic mechanism of human hypoxanthine-guanine phosphoribosyltransferase: rapid phosphoribosyl transfer chemistry (1997), Biochemistry, 36, 3700-3712.
[Munagala 1998a] Munagala, N.R.; Chin, M.S.; Wang, C.C. Steady-state kinetics of the hypoxanthine-guanine-xanthine phosphoribosyltransferase from Tritrichomonas foetus: the role of threonine-47 (1998), Biochemistry, 37, 4045-4051.
[Doyle 1998] Doyle, P.S.; Kanaani, J.; Wang, C.C. Hypoxanthine, guanine, xanthine phosphoribosyltransferase activity in Cryptosporidium parvum (1998), Exp. Parasitol., 89, 9-15.
[Munagala 1998b] Munagala, N.R.; Wang, C.C. Altering the purine specificity of hypoxanthine-guanine-xanthine phosphoribosyltransferase from Tritrichomonas foetus by structure-based point mutations in the enzyme protein (1998), Biochemistry, 37, 16612-16619.
[Keough 1999] Keough, D.T.; Ng, A.L.; Winzor, D.J.; Emmerson, B.T.; de Jersey, J. Purification and characterization of Plasmodium falciparum hypoxanthine-guanine-xanthine phosphoribosyltransferase and comparison with the human enzyme (1999), Mol. Biochem. Parasitol., 98, 29-41.
[Page 1999] Page, J.P.; Munagala, N.R.; Wang, C.C. Point mutations in the guanine phosphoribosyltransferase from Giardia lamblia modulate pyrophosphate binding and enzyme catalysis (1999), Eur. J. Biochem., 259, 565-571.
[Sujay Subbayya 2000] Sujay Subbayya, I.N.; Sukumaran, S.; Shivashankar, K.; Balaram, H. Unusual substrate specificity of a chimeric hypoxanthine-guanine phosphoribosyltransferase containing segments from the Plasmodium falciparum and human enzymes (2000), Biochem. Biophys. Res. Commun., 272, 596-602.
[Lee 2001] Lee, C.C.; Medrano, F.J.; Craig, S.P., 3rd; Eakin, A.E. Investigation of the functional role of active site loop II in a hypoxanthine phosphoribosyltransferase (2001), Biochim. Biophys. Acta, 1537, 63-70.
[Raman 2004] Raman, J.; Sumathy, K.; Anand, R.P.; Balaram, H. A non-active site mutation in human hypoxanthine guanine phosphoribosyltransferase expands substrate specificity (2004), Arch. Biochem. Biophys., 427, 116-122.
[Medrano 2003] Medrano, F.J.; Wenck, M.A.; Eakin, A.E.; Craig, S.P., 3rd Functional roles for amino acids in active site loop II of a hypoxanthine phosphoribosyltransferase (2003), Biochim. Biophys. Acta, 1650, 105-116.
[Wenck 2004] Wenck, M.A.; Medrano, F.J.; Eakin, A.E.; Craig, S.P. Steady-state kinetics of the hypoxanthine phosphoribosyltransferase from Trypanosoma cruzi (2004), Biochim. Biophys. Acta, 1700, 11-18.
[Chen 2005] Chen, Q.; Liang, Y.; Su, X.; Gu, X.; Zheng, X.; Luo, M. Alternative IMP binding in feedback inhibition of hypoxanthine-guanine phosphoribosyltransferase from Thermoanaerobacter tengcongensis (2005), J. Mol. Biol., 348, 1199-1210.
[Kalra 2007] Kalra, S.; Paul, M.K.; Balaram, H.; Mukhopadhyay, A.K. Application of HPLC to study the kinetics of a branched bi-enzyme system consisting of hypoxanthine-guanine phosphoribosyltransferase and xanthine oxidase - an important biochemical system to evaluate the efficiency of the anticancer drug 6-mercaptopurine (2007), J. Chromatogr. B, 850, 7-14.
[de Souza Dantas 2008] de Souza Dantas, D.; Ramos Dos Santos, C.; Guimaraes Pereira, G.A.; Medrano, F.J. Biochemical and structural characterization of the hypoxanthine-guanine-xanthine phosphoribosyltransferase from Pyrococcus horikoshii (2008), Biochim. Biophys. Acta, 1784, 953-960.
[Keough 2009] Keough, D.T.; Hockova, D.; Holy, A.; Naesens, L.M.; Skinner-Adams, T.S.; Jersey, J.; Guddat, L.W. Inhibition of hypoxanthine-guanine phosphoribosyltransferase by acyclic nucleoside phosphonates: a new class of antimalarial therapeutics (2009), J. Med. Chem., 52, 4391-4399.
[Canyuk 2008] Canyuk, B.; E-Wan, A.; Keawwijit, W.; Nualnoi, T.; Sirisatean, L.; Tansakul, P.; Tanthana, C. The role for glutamic acid at position 196 in human hypoxanthine phosphoribosyltransferase (HPRT) as investigated using site-directed mutagenesis (2008), Nucleosides Nucleotides Nucleic Acids, 27, 894-899.
[Biazus 2009] Biazus, G.; Schneider, C.Z.; Palma, M.S.; Basso, L.A.; Santos, D.S. Hypoxanthine-guanine phosphoribosyltransferase from Mycobacterium tuberculosis H37Rv: cloning, expression, and biochemical characterization (2009), Protein Expr. Purif., 66, 185-190.
[Gayathri 2008] Gayathri, P.; Sujay Subbayya, I.; Ashok, C.; Senthamizh Selvi, T.; Balaram, H.; Murthy, M. Crystal structure of a chimera of human and Plasmodium falciparum hypoxanthine guanine phosphoribosyltransferases provides insights into oligomerization (2008), Proteins, 73, 1010-1020.
[Baranowska-Bosiacka 2009] Baranowska-Bosiacka, I.; Dziedziejko, V.; Safranow, K.; Gutowska, I.; Marchlewicz, M.; Dolegowska, B.; Rac, M.E.; Wiszniewska, B.; Chlubek, D. Inhibition of erythrocyte phosphoribosyltransferases (APRT and HPRT) by Pb2+: a potential mechanism of lead toxicity (2009), Toxicology, 259, 77-83.
[Hazleton 2012] Hazleton, K.Z.; Ho, M.C.; Cassera, M.B.; Clinch, K.; Crump, D.R.; Rosario, I.; Merino, E.F.; Almo, S.C.; Tyler, P.C.; Schramm, V.L. Acyclic immucillin phosphonates: second-generation inhibitors of Plasmodium falciparum hypoxanthine-guanine-xanthine phosphoribosyltransferase (2012), Chem. Biol., 19, 721-730.
[Clinch 2013] Clinch, K.; Crump, D.R.; Evans, G.B.; Hazleton, K.Z.; Mason, J.M.; Schramm, V.L.; Tyler, P.C. Acyclic phosph(on)ate inhibitors of Plasmodium falciparum hypoxanthine-guanine-xanthine phosphoribosyltransferase (2013), Bioorg. Med. Chem., 21, 5629-5646.
[Patel 2013] Patel, M.B.; Kumar, S.P.; Valand, N.N.; Jasrai, Y.T.; Menon, S.K. Synthesis and biological evaluation of cationic fullerene quinazolinone conjugates and their binding mode with modeled Mycobacterium tuberculosis hypoxanthine-guanine phosphoribosyltransferase enzyme (2013), J. Mol. Model., 19, 3201-3217.
[Keough 2018] Keough, D.T.; Rejman, D.; Pohl, R.; Zbornikova, E.; Hockova, D.; Croll, T.; Edstein, M.D.; Birrell, G.W.; Chavchich, M.; Naesens, L.M.J.; Pierens, G.K.; Brereton, I.M.; Guddat, L.W. Design of Plasmodium vivax hypoxanthine-guanine phosphoribosyltransferase inhibitors as potential antimalarial therapeutics (2018), ACS Chem. Biol., 13, 82-90 .
[Opoku 2019] Opoku, F.; Govender, P.P.; Pooe, O.J.; Simelane, M.B.C. Evaluating iso-mukaadial acetate and ursolic acid acetate as Plasmodium falciparum hypoxanthine-guanine-xanthine phosphoribosyltransferase inhibitors (2019), Biomolecules, 9, 861 .
[Eng 2016] Eng, W.; Hockova, D.; Spacek, P.; Baszczynski, O.; Janeba, Z.; Naesens, L.; Keough, D.; Guddat, L. Crystal structures of acyclic nucleoside phosphonates in complex with Escherichia coli hypoxanthine phosphoribosyltransferase (2016), ChemistrySelect, 1, 6267-6276 .
[Acosta 2020] Acosta, J.; Del Arco, J.; Del Pozo, M.L.; Herrera-Tapias, B.; Clemente-Suarez, V.J.; Berenguer, J.; Hidalgo, A.; Fernandez-Lucas, J. Hypoxanthine-guanine phosphoribosyltransferase/adenylate kinase from Zobellia galactanivorans a bifunctional catalyst for the synthesis of nucleoside-5-mono-, di- and triphosphates (2020), Front. Bioeng. Biotechnol., 8, 677 .
[Spacek 2017] Spacek, P.; Keough, D.T.; Chavchich, M.; Dracinsky, M.; Janeba, Z.; Naesens, L.; Edstein, M.D.; Guddat, L.W.; Hockova, D. Synthesis and evaluation of asymmetric acyclic nucleoside bisphosphonates as inhibitors of Plasmodium falciparum and human hypoxanthine-guanine-(xanthine) phosphoribosyltransferase (2017), J. Med. Chem., 60, 7539-7554 .
[Romanello 2019] Romanello, L.; Zeraik, A.E.; de Freitas Fernandes, A.; Torini, J.R.; Bird, L.E.; Nettleship, J.E.; Rada, H.; Reddivari, Y.; Owens, R.J.; Serrao, V.H.B.; DeMarco, R.; Brandao-Neto, J.; Pereira, H.D. In vitro and in vivo characterization of the multiple isoforms of Schistosoma mansoni hypoxanthine-guanine phosphoribosyltransferases (2019), Mol. Biochem. Parasitol., 229, 24-34 .
[Teran 2016] Teran, D.; Hockova, D.; Cesnek, M.; Zikova, A.; Naesens, L.; Keough, D.T.; Guddat, L.W. Crystal structures and inhibition of Trypanosoma brucei hypoxanthine-guanine phosphoribosyltransferase (2016), Sci. Rep., 6, 35894 .